Relations of Homo sapiens TLR9 in Comparative Toxicogenomics Database, through Pathway Commons
This database curates links between chemicals and genes. Its gene-to-gene pairs are inferred by rule, often only because both genes are linked to the same chemical, so the cited papers may not show a direct effect.

TLR9 controls expression of CASP3 [PMID 28363843]; HSPA1B; IL1B [PMID 28363843]; MMP13 [PMID 24273604]; RELA [PMID 28363843]; TNF [PMID 28363843].
TLR9 has its expression controlled by BNIP3 [PMID 37028639]; PINK1 [PMID 37028639]; TNF [PMID 30096344].
TLR9 has its state changed by CXCL8 [PMID 25435355, 28238931]; HSPA1A [PMID 25435355, 31730894].
TLR9 is affected by (-)-epigallocatechin 3-gallate [PMID 27890776]; CGP 52608 [PMID 28238834]; benzene-1,2,4-triol [PMID 24530881]; benzo[a]pyrene [PMID 25435355, 27901495]; chloroquine [PMID 21398612, 24273604]; dioxygen [PMID 24273604]; hydroxychloroquine [PMID 15207506, 21604257, 22513098]; lipopolysaccharide [PMID 21108626, 22130863]; melatonin [PMID 37028639]; o-anisidine [PMID 28089782]; ozone [PMID 23665308]; paraquat [PMID 25304964, 27890776, 28131803, 28363843, 36031164, 37028639]; rotenone [PMID 29955902]; silver molecular entity [PMID 30096344].
TLR9 is in a complex with RORA.